Glycerophospholipid metabolism in Chlorobium chlorochromatii (strain CaD3)

Class: Membrane lipid metabolism

Member: Glycerol-3-phosphate dehydrogenase [NAD(P)+], gene gpsA (Cag_2026), UniProt Q3AP01, EC 1.1.1.94
  dihydroxyacetone phosphate + NADH + H(+) => sn-glycerol 3-phosphate + NAD(+) [RHEA:11092]
  dihydroxyacetone phosphate + NADPH + H(+) => sn-glycerol 3-phosphate + NADP(+) [RHEA:11096]
  Location: Cytoplasm
  Function: Catalyzes the reduction of the glycolytic intermediate dihydroxyacetone phosphate (DHAP) to sn-glycerol 3-phosphate (G3P), the key precursor for phospholipid synthesis.
  Evidence for the pathway: by sequence model
